Organism: Borrelia garinii subsp. bavariensis (strain ATCC BAA-2496 / DSM 23469 / PBi) (Borreliella bavariensis)

Member: D-alanine--D-alanine ligase, gene ddl (BG0199), UniProt Q662G4, EC 6.3.2.4
  2 D-alanine + ATP = D-alanyl-D-alanine + ADP + phosphate + H(+) [RHEA:11224]
  Cofactors: Mg(2+), Mn(2+)
  Location: Cytoplasm
  Evidence for the pathway: by sequence model
Member: Phospho-N-acetylmuramoyl-pentapeptide-transferase, gene mraY (BG0307), UniProt Q661W1, EC 2.7.8.13
  UDP-N-acetyl-alpha-D-muramoyl-L-alanyl-gamma-D-glutamyl-meso-2,6-diaminopimeloyl-D-alanyl-D-alanine + di-trans,octa-cis-undecaprenyl phosphate = di-trans,octa-cis-undecaprenyl diphospho-N-acetyl-alpha-D-muramoyl-L-alanyl-D-glutamyl-meso-2,6-diaminopimeloyl-D-alanyl-D-alanine + UMP [RHEA:28386]
  Cofactors: Mg(2+)
  Location: Cell inner membrane; Multi-pass membrane protein
  Function: Catalyzes the initial step of the lipid cycle reactions in the biosynthesis of the cell wall peptidoglycan: transfers peptidoglycan precursor phospho-MurNAc-pentapeptide from UDP-MurNAc-pentapeptide onto the lipid carrier undecaprenyl phosphate, yielding undecaprenyl-pyrophosphoryl-MurNAc-pentapeptide, known as lipid I.
  Evidence for the pathway: by sequence model
Member: UDP-N-acetylglucosamine 1-carboxyvinyltransferase, gene murA (BG0484), UniProt Q661E8, EC 2.5.1.7
  phosphoenolpyruvate + UDP-N-acetyl-alpha-D-glucosamine = UDP-N-acetyl-3-O-(1-carboxyvinyl)-alpha-D-glucosamine + phosphate [RHEA:18681]
  Location: Cytoplasm
  Evidence for the pathway: by sequence model
Member: UDP-N-acetylenolpyruvoylglucosamine reductase, gene murB (BG0611), UniProt Q660S4, EC 1.3.1.98
  UDP-N-acetyl-alpha-D-muramate + NADP(+) = UDP-N-acetyl-3-O-(1-carboxyvinyl)-alpha-D-glucosamine + NADPH + H(+) [RHEA:12248]
  Cofactors: FAD
  Location: Cytoplasm
  Function: Cell wall formation.
  Evidence for the pathway: by sequence model
Member: UDP-N-acetylmuramate--L-alanine ligase, gene murC (BG0842), UniProt Q65ZV7, EC 6.3.2.8
  UDP-N-acetyl-alpha-D-muramate + L-alanine + ATP = UDP-N-acetyl-alpha-D-muramoyl-L-alanine + ADP + phosphate + H(+) [RHEA:23372]
  Location: Cytoplasm
  Evidence for the pathway: by sequence model
Member: UDP-N-acetylmuramyl-tripeptide synthetase, gene murE (BG0200), UniProt Q662G3, EC 6.3.2.-
  Location: Cytoplasm
  Function: Catalyzes the addition of an amino acid to the nucleotide precursor UDP-N-acetylmuramoyl-L-alanyl-D-glutamate (UMAG) in the biosynthesis of bacterial cell-wall peptidoglycan.
  Evidence for the pathway: by sequence model
Member: UDP-N-acetylglucosamine--N-acetylmuramyl-(pentapeptide) pyrophosphoryl-undecaprenol N-acetylglucosamine transferase, gene murG (BG0790), UniProt Q660A8, EC 2.4.1.227
  di-trans,octa-cis-undecaprenyl diphospho-N-acetyl-alpha-D-muramoyl-L-alanyl-D-glutamyl-meso-2,6-diaminopimeloyl-D-alanyl-D-alanine + UDP-N-acetyl-alpha-D-glucosamine = di-trans,octa-cis-undecaprenyl diphospho-[N-acetyl-alpha-D-glucosaminyl-(1->4)]-N-acetyl-alpha-D-muramoyl-L-alanyl-D-glutamyl-meso-2,6-diaminopimeloyl-D-alanyl-D-alanine + UDP + H(+) [RHEA:31227]
  Location: Cell inner membrane; Peripheral membrane protein; Cytoplasmic side
  Function: Cell wall formation. Catalyzes the transfer of a GlcNAc subunit on undecaprenyl-pyrophosphoryl-MurNAc-pentapeptide (lipid intermediate I) to form undecaprenyl-pyrophosphoryl-MurNAc-(pentapeptide)GlcNAc (lipid intermediate II).
  Evidence for the pathway: by sequence model

Pathway: peptidoglycan biosynthesis (cell wall biogenesis) in Borrelia garinii subsp. bavariensis (strain ATCC BAA-2496 / DSM 23469 / PBi) (Borreliella bavariensis).
